Organism: Thermomicrobium roseum (strain ATCC 27502 / DSM 5159 / P-2)

Sub-pathway: L-isoleucine from 2-oxobutanoate
Step 2 of 4: Ketol-acid reductoisomerase (NADP(+)), gene ilvC (trd_0625), UniProt B9KYS1, EC 1.1.1.86
  (2R)-2,3-dihydroxy-3-methylbutanoate + NADP(+) = (2S)-2-acetolactate + NADPH + H(+) [RHEA:22068]
  (2R,3R)-2,3-dihydroxy-3-methylpentanoate + NADP(+) = (S)-2-ethyl-2-hydroxy-3-oxobutanoate + NADPH + H(+) [RHEA:13493]
  Cofactors: Mg(2+)
  Function: Involved in the biosynthesis of branched-chain amino acids (BCAA). Catalyzes an alkyl-migration followed by a ketol-acid reduction of (S)-2-acetolactate (S2AL) to yield (R)-2,3-dihydroxy-isovalerate. In the isomerase reaction, S2AL is rearranged via a Mg-dependent methyl migration to produce 3-hydroxy-3-methyl-2-ketobutyrate (HMKB). In the reductase reaction, this 2-ketoacid undergoes a metal-dependent reduction by NADPH to yield (R)-2,3-dihydroxy-isovalerate.
  Evidence for the pathway: by sequence model

Pathway: L-isoleucine biosynthesis (amino-acid biosynthesis) in Thermomicrobium roseum (strain ATCC 27502 / DSM 5159 / P-2).
